MNXR197158: reaction in the MetaNetX namespace

Reaction: protohypericin (MNXM1366939) + a reduced two electron carrier (MNXM36) + O2 (MNXM735438) = hypericin (MNXM1368708) + Acceptor (MNXM8975) + 2 H2O (WATER)
Not balanced or not checked.
Compounds:
- protohypericin (MNXM1366939; metacycM:CPD-9561), C30H16O8, charge -2, SMILES CC1=CC2=C(C(=O)C3=C4C(=C([O-])C=C3O)C3=C([O-])C=C(O)C5=C3C(=C24)C2=C(C5=O)C(O)=CC(C)=C2)C(O)=C1
- a reduced two electron carrier (MNXM36; metacycM:Donor-H2), H4*, charge 0, SMILES [H][*]([H])([H])[H]
- O2 (MNXM735438; chebi:15379), O2, charge 0, SMILES O=O
- hypericin (MNXM1368708; chebi:5835), C30H16O8, charge 0, SMILES CC1=CC(O)=C2C(=O)C3=C(O)C=C(O)C4=C3C3=C5C6=C(C(=O)C7=C(O)C=C(O)C4=C75)C(O)=CC(C)=C6C1=C23
- Acceptor (MNXM8975; keggC:C00028)
- H2O (WATER; mnx:WATER), H2O, charge 0, SMILES [H]O[H]
EC numbers: 1.10.3

The same reaction in each source database:
- MetaCyc RXN-9073: protohypericin + dioxygen + a reduced two electron carrier => hypericin + 2 H2O + an oxidized electron carrier
